OapR regulon
Bordetella petrii DSM 12804, RegPrecise 3

Biological process: Gamma-aminobutyrate utilization
Regulator family: GntR/MocR
Regulator locus tag: Bpet4036
Regulog: OapR - Alcaligenaceae
Regulator type: Transcription factor
Size: 2 genes in 1 operons
Method: comparative genomics reconstruction; positions are relative to the first gene's start codon

Regulated operons:
- oapT-oapD. Site: ATCAATACAGTA-(11)-ACCTGTACAGTT-(15)-GATTGTATATTT at -168 (score 14.2). Genes: oapT (Bpet4037): Omega-amino acid--pyruvate aminotransferase (EC 2.6.1.18), PLP dependent; oapD (Bpet4038): Predicted NAD-dependent succinate-semialdehyde dehydrogenase (EC 1.2.1.16).
